6,7-dimethyl-8-ribityllumazine synthase (gene RIBH, UniProt A7HZG0, HMDBP13900); also called DMRL synthase, LS, Lumazine synthase

Organism: Campylobacter hominis ATCC BAA-381
EC: 2.5.1.78
Specific function: Catalyzes the formation of 6,7-dimethyl-8-ribityllumazine by condensation of 5-amino-6-(D-ribitylamino)uracil with 3,4-dihydroxy-2-butanone 4-phosphate. This is the penultimate step in the biosynthesis of riboflavin.
Domains: DMRL_synthase (PF00885)

Associated metabolites:
Lumazine

Pathways:
Biosynthesis of cofactors (map01240); Biosynthesis of secondary metabolites (map01110); riboflavin biosynthesis; Riboflavin metabolism (map00740)

Gene Ontology:
Biological process: riboflavin biosynthetic process
Cellular component: riboflavin synthase complex
Molecular function: 6,7-dimethyl-8-ribityllumazine synthase activity